Pathway: S-adenosyl-L-methionine biosynthesis
Organism: Mycobacterium marinum (strain ATCC BAA-535 / M)

Class: Amino-acid biosynthesis

Sub-pathway: S-adenosyl-L-methionine from L-methionine
Step 1 of 1: S-adenosylmethionine synthase, gene metK (MMAR_2205), UniProt B2HP50, EC 2.5.1.6
  L-methionine + ATP + H2O = S-adenosyl-L-methionine + phosphate + diphosphate [RHEA:21080]
  Cofactors: Mg(2+), K(+)
  Location: Cytoplasm
  Evidence for the pathway: by sequence model
